Class: ion channel

Ligands:
1. Approved drug: niflumic acid (channel blocker, non-selective; human)
2. 9-anthroic acid (channel blocker, non-selective; human)
3. S-(-)CPB (channel blocker, non-selective; human)
4. S-(-)CPP (channel blocker, non-selective; human)
5. Cd2+ (channel blocker, non-selective; human)
6. Zn2+ (channel blocker, non-selective; human)
7. fenofibric acid (channel blocker, non-selective; human)
8. NMD670 (inhibitor, inhibition; pEC50 5.8; human; PMID 38507469)

Target: ClC-1
Family: ClC family
Genes: human CLCN1; mouse Clcn1; rat Clcn1